Pathway: 1,6-anhydro-N-acetylmuramate degradation
Organism: Burkholderia mallei (strain NCTC 10229)

Class: Amino-sugar metabolism

Member: Anhydro-N-acetylmuramic acid kinase, gene anmK (BMA10229_A1121), UniProt A2S587, EC 2.7.1.170
  1,6-anhydro-N-acetyl-beta-muramate + ATP + H2O = N-acetyl-D-muramate 6-phosphate + ADP + H(+) [RHEA:24952]
  Evidence for the pathway: by sequence model
